MAPK family signaling cascades

Organism: Homo sapiens
Source: Reactome R-HSA-5683057

The mitogen activated protein kinases (MAPKs) are a family of conserved protein serine threonine kinases that respond to varied extracellular stimuli to activate intracellular processes including gene expression, metabolism, proliferation, differentiation and apoptosis, among others.
The classic MAPK cascades, including the ERK1/2 pathway, the p38 MAPK pathway, the JNK pathway and the ERK5 pathway are characterized by three tiers of sequentially acting, activating kinases (reviewed in Kryiakis and Avruch, 2012; Cargnello and Roux, 2011). The MAPK kinase kinase kinase (MAPKKK), at the top of the cascade, is phosphorylated on serine and threonine residues in response to external stimuli; this phosphorylation often occurs in the context of an interaction between the MAPKKK protein and a member of the RAS/RHO family of small GTP-binding proteins. Activated MAPKKK proteins in turn phosphorylate the dual-specificity MAPK kinase proteins (MAPKK), which ultimately phosphorylate the MAPK proteins in a conserved Thr-X-Tyr motif in the activation loop.
Less is known about the activation of the atypical families of MAPKs, which include the ERK3/4 signaling cascade, the ERK7 cascade and the NLK cascade. Although the details are not fully worked out, these MAPK proteins don't appear to be phosphorylated downstream of a 3-tiered kinase system as described above (reviewed in Coulombe and Meloche, 2007; Cargnello and Roux, 2011) .
Both conventional and atypical MAPKs are proline-directed serine threonine kinases and, once activated, phosphorylate substrates in the consensus P-X-S/T-P site. Both cytosolic and nuclear targets of MAPK proteins have been identified and upon stimulation, a proportion of the phosphorylated MAPKs relocalize from the cytoplasm to the nucleus. In some cases, nuclear translocation may be accompanied by dimerization, although the relationship between these two events is not fully elaborated (reviewed in Kryiakis and Avruch, 2012; Cargnello and Roux, 2011; Plotnikov et al, 2010).
References, PMID: 22535895, 21372320, 17161475, 21167873

Parent pathway: Signaling Pathways
Sub-pathways:
- ERK1/ERK2 pathway
- MAPK6/MAPK4 signaling

Participating genes (sub-pathways included) (312): ABHD17A, ABHD17B, ABHD17C, ACTN2, ADRM1, AGO1, AGO2, AGO3, AGO4, ANGPT1, APBB1IP, ARAF, AREG, ARL2, ARRB1, ARRB2, ARTN, BCL2L1, BRAF, BRAP, BTC, CALM1, CAMK2A, CAMK2B, CAMK2D, CAMK2G, CCND3, CDC14A, CDC14B, CDC42, CDC42EP2, CDC42EP3, CDC42EP5, CDK1, CNKSR1, CNKSR2, CSF2, CSF2RA, CSF2RB, CSK, CUL3, DAB2IP, DLG1, DLG2, DLG3, DLG4, DNAJB1, DUSP1, DUSP10, DUSP16, DUSP2, DUSP4, DUSP5, DUSP6, DUSP7, DUSP8, DUSP9, EGF, EGFR, EPGN, ERBB2, ERBB3, ERBB4, EREG, ETV4, FGA, FGB, FGF1, FGF10, FGF16, FGF17, FGF18, FGF19, FGF2, FGF20, FGF22, FGF23, FGF3, FGF4, FGF5, FGF6, FGF7, FGF8, FGF9, FGFR1, FGFR2, FGFR3, FGFR4, FGG, FLT3, FLT3LG, FN1, FNTA, FNTB, FOXO1, FOXO3, FRS2, FRS3, FYN, GDNF, GFRA1, GFRA2, GFRA3, GFRA4, GOLGA7, GRB2, GRIN1, GRIN2B, GRIN2D, HBEGF, HGF, HRAS, HSPB1, ICMT, IGF2BP1, IL17RD, IL2, IL2RA, IL2RB, IL2RG, IL3, IL3RA, IL5, IL5RA, IL6, IL6R, IL6ST, IQGAP1, IRS1, IRS2, ITGA2B, ITGB3, JAK1, JAK2, JAK3, JUN, KALRN, KBTBD7, KIT, KITLG, KL, KLB, KRAS, KSR1, KSR2, LAMTOR2, LAMTOR3, LAT, LRRC7, LYPLA1, MAP2K1, MAP2K2, MAP3K11, MAPK1, MAPK12, MAPK3, MAPK4, MAPK6, MAPKAPK5, MARK3, MET, MIR34B, MIR34C, MMP10, MMP2, MOV10, MRAS, MYC, NCAM1, NCOA3, NEFL, NF1, NRAS, NRG1, NRG2, NRG3, NRG4, NRTN, PAK1, PAK2, PAK3, PAQR3, PDE6D, PDGFA, PDGFB, PDGFRA, PDGFRB, PEA15, PEBP1, PHB1, PIK3CA, PIK3CB, PIK3R1, PIK3R2, PPP1CB, PPP1CC, PPP2CA, PPP2CB, PPP2R1A, PPP2R1B, PPP2R5A, PPP2R5B, PPP2R5C, PPP2R5D, PPP2R5E, PPP5C, PRKACA, PRKACB, PRKACG, PRKCQ, PRKG2, PSMA1, PSMA2, PSMA3, PSMA4, PSMA5, PSMA6, PSMA7, PSMB1, PSMB2, PSMB3, PSMB4, PSMB5, PSMB6, PSMB7, PSMC1, PSMC2, PSMC3, PSMC4, PSMC5, PSMC6, PSMD1, PSMD11, PSMD12, PSMD13, PSMD14, PSMD2, PSMD3, PSMD6, PSMD7, PSMD8, PSPN, PTK2, PTPN11, PTPN3, PTPN7, PTPRA, RAC1, RAF1, RAG1, RAG2, RALGDS, RANBP9, RAP1A, RAP1B, RAPGEF2, RASA1, RASA2, RASA3, RASA4, RASAL1, RASAL2, RASAL3, RASGEF1A, RASGRF1, RASGRF2, RASGRP1, RASGRP3, RASGRP4, RBX1, RCE1, RET, RGL1, RGL2, RGL3, RPS27A, SEM1, SEPTIN7, SHC1, SHC2, SHC3, SHOC2, SOS1, SPRED1, SPRED2, SPRED3, SPTA1, SPTAN1, SPTB, SPTBN1, SPTBN2, SPTBN4, SPTBN5, SRC, SYNGAP1, TEK, TGFA, TLN1, TNRC6A, TNRC6B, TNRC6C, TYK2, UBA52, UBB, UBC, USP17L2, VCL, VWF, WDR83, XPO1, YWHAB, ZDHHC9